Fzd10 (MGI:MGI:2136761)
Organism: Mus musculus
Type: Gene Ontology causal activity model

Annotated activities:
- Fzd10 has Wnt-protein binding; input Wnt7b [PMID 15923619]
- Fzd10 acts causally upstream of or within Wnt signaling pathway [PMID 15923619]